Aromatase inhibition leading to reproductive dysfunction
Adverse outcome pathway 25, AOP-Wiki
OECD status: WPHA/WNT Endorsed

Abstract:
This adverse outcome pathway details the linkage between inhibition of gonadal aromatase activity in females and reproductive dysfunction, as measured through the adverse effect of reduced cumulative fecundity and spawning. Initial development of this AOP draws heavily on evidence collected using repeat-spawning fish species. Cumulative fecundity is the most apical endpoint considered in the OECD 229 Fish Short Term Reproduction Assay. The OECD 229 assay serves as screening assay for endocrine disruption and associated reproductive impairment (OECD 2012). Cumulative fecundity is one of several variables known to be of demographic significance in forecasting fish population trends. Therefore, this AOP has utility in supporting the application of measures of aromatase, or in silico predictions of the ability to inhibit aromatase, as a means to identify chemicals with known potential to adversely affect fish populations and potentially other oviparous vertebrates.

Events in order:
1. Molecular initiating event: Inhibition, Aromatase [molecular level]
2. Key event: Reduction, 17beta-estradiol synthesis by ovarian granulosa cells [cellular level]
3. Key event: Reduction, Plasma 17beta-estradiol concentrations [organ level]
4. Key event: Reduction, Vitellogenin synthesis in liver [tissue level]
5. Key event: Reduction, Plasma vitellogenin concentrations [organ level]
6. Key event: Reduction, Vitellogenin accumulation into oocytes and oocyte growth/development [cellular level]
7. Key event: Reduction, Cumulative fecundity and spawning [individual level]
8. Adverse outcome: Decrease, Population growth rate [population level]

Causal links:
- Inhibition, Aromatase -> Reduction, 17beta-estradiol synthesis by ovarian granulosa cells (adjacent, evidence high, quantitative understanding moderate)
- Reduction, 17beta-estradiol synthesis by ovarian granulosa cells -> Reduction, Plasma 17beta-estradiol concentrations (adjacent, evidence high, quantitative understanding moderate)
- Reduction, Plasma 17beta-estradiol concentrations -> Reduction, Vitellogenin synthesis in liver (adjacent, evidence high, quantitative understanding moderate)
- Reduction, Vitellogenin synthesis in liver -> Reduction, Plasma vitellogenin concentrations (adjacent, evidence high, quantitative understanding moderate)
- Reduction, Plasma vitellogenin concentrations -> Reduction, Vitellogenin accumulation into oocytes and oocyte growth/development (adjacent, evidence moderate, quantitative understanding low)
- Reduction, Vitellogenin accumulation into oocytes and oocyte growth/development -> Reduction, Cumulative fecundity and spawning (adjacent, evidence moderate, quantitative understanding moderate)
- Reduction, Cumulative fecundity and spawning -> Decrease, Population growth rate (adjacent, evidence moderate, quantitative understanding moderate)
- Reduction, Plasma 17beta-estradiol concentrations -> Reduction, Plasma vitellogenin concentrations (non-adjacent, evidence high, quantitative understanding moderate)

Prototypical stressors: Fadrozole (CAS 102676-47-1)

Taxa (evidence): medaka (moderate), zebrafish (moderate), fathead minnow (high), Oviparous Actinopteri (moderate), Oviparous Amphibia (moderate), Aves (moderate), Oviparous Chondrichthyes (moderate), Cladistia (moderate), Coelacanthiformes (moderate), Crocodylia (moderate), Dipnomorpha (moderate), Oviparous Lepidosauria (moderate), Ornithorhynchus anatinus (moderate), Tachyglossus aculeatus (moderate), Myxini (moderate), Testudinata (moderate)
Life stages: Adult, reproductively mature
Sex: Female (high)

Evidence for chemical initiation (Inhibition, Aromatase):
Characterization of chemical properties: Chemicals are known to inhibit aromatase activity through two primary molecular mechanisms. Steroid-like structures can inhibit the enzyme at its active site, with structures having ∆4 positioned double bonds generally acting as stronger inhibitors than those with ∆5 positioned double bonds (Petkov et al. 2009). Non-steroidal aromatase inhibitors generally act by interfering with electron transfer via the cytochrome P450 heme group of the aromatase enzyme, with greater nucleophilicity of the heteroatom contributing to greater potency as an inhibitor (Petkov et al. 2009). Petkov et al. (Petkov et al. 2009) have provided a detailed analysis of structural categorization of chemicals as potential steroidal or non-steroidal aromatase inhibitors.

Regulatory relevance (Decrease, Population growth rate):
Maintenance of sustainable fish and wildlife populations (i.e., adequate to ensure long-term delivery of valued ecosystem services) is a widely accepted regulatory goal upon which risk assessments and risk management decisions are based.

Domain of applicability:
- Sex: The AOP applies to females only. Males have relatively low gonadal aromatase expression and activity and the androgen 11-KT, rather than the estrogen E2 is a stronger driver of reproductive functions in males. That said, at least in fish, there is a potential autocrine and paracrine for estrogens synthesized in the brain in regulating reproductive behaviors. However, those potential effects are addressed through an alternative AOP that shares the MIE of aromatase inhibition.
- Life stages: The relevant life stages for this AOP are reproductively mature adults. This AOP does not apply to adult stages that lack a sexually mature ovary, for example as a result of seasonal or environmentally-induced gonadal senescence (i.e., through control of temperature, photo-period, etc. in a laboratory setting).
- Taxonomic: At present, the assumed taxonomic applicability domain of this AOP is class Osteichthyes. In all likelihood, the AOP will also prove applicable to all classes of fish (e.g., Agnatha and Chondrithyes as well). Additionally, all the key events described should be conserved among all oviparous vertebrates, suggesting that the AOP may also have relevance for amphibians, reptiles, and birds. However, species-specific differences in reproductive strategies/life histories, ADME (adsorption, distribution, metabolism, and elimination), compensatory reproductive endocrine responses may influence the outcomes, particularly from a quantitative standpoint.
Sequence Alignment to Predict Across Species Susceptibility (SeqAPASS, Version 9, 06/13/2025) was utilized to generate lines of evidence for the following taxa by combining the biologically plausible tDOAs for KERs 45, 5, 252, 315, 255, and 337. Only species which were present in the tDOAs of every KER were included in the AOP tDOA (combined restrictively): Actinopteri (22 species); Amphibia (21 species); Aves (149 species); Chondrichthyes (12 species); Cladistia (2 species); Coelacanthiformes (1 species); Crocodylia (3 species); Dipnomorpha (1 species); Lepidosauria (23 species); Mammalia (2 species); Myxini (1 species); Testudinata (16 species). Because multiple component KE, and thus KER, tDOAs in the AOP 25 pathway are restricted to oviparous/ovoviviparous vertebrates, AOP 25’s tDOA includes only oviparous/ovoviviparous species from the aforementioned vertebrate taxa. The full list of species in each taxa can be found here.

Essentiality of the key events:
Support for the essentiality of a number of key events in the AOP was provided by several time-course, stop-reversibility, experiments with fathead minnows exposed to aromatase inhibitors.
1. Villeneuve et al. 2009 and 2013 examined a time-course of key event responses to fadrozole as well as the time-course of recovery following cessation of fadrozole delivery. Once fadrozole was removed from the system, ex vivo E2 production increased, followed by increases in plasma E2 concentrations, and then increases in plasma vitellogenin concentrations. Additionally, while exposure to the chemical was on-going, compensatory up-regulation of CYP19a1a gene expression resulted in increases in ex vivo E2 production, followed by increased plasma E2 and plasma VTG. The essentiality of aromatase inhibition relative to impaired E2 production was further supported by the observation of an "overshoot" in E2 production, relative to controls, shortly after cessation of fadrozole delivery.
2. Similar support was provided in a study by Ankley et al. (2009a). Cessation of prochloraz delivery resulted in rapid recovery of ex vivo E2 production and plasma E2 concentrations, with recovery of vitellogenin concentrations lagging slightly behind. Increased expression of cyp19a1a mRNA during the exposure period aligned with increased ex vivo E2 production, and increased plasma E2, compared to the first day of exposure.
Rationale for essentiality calls:
• Aromatase, inhibition: [Strong] There is good evidence from stop/reversibility studies that ceasing delivery of the aromatase inhibitor leads to recovery of the subsequent key events.
• 17beta-estradiol synthesis by ovarian granulosa cells, reduction: [Strong] In both exposure studies and stop/reversibility studies, when ex vivo E2 production (as measure of this KE) recovers either through compensation or due to removal of the stressor, subsequent KEs have been shown to recover after a lag period.
• plasma 17beta-estradiol concentrations, reduction: [Strong] In both exposure studies and stop/reversibility studies, when plasma E2 concentrations recover either through compensation or due to removal of the stressor, subsequent KEs have been shown to recover after a lag period.
• vitellogenin production in liver (transcription, translation), reduction: [Moderate] This endpoint was not specifically examined in stop/reversibility studies with aromatase inhibitors, but biological plausibility provides strong support for the essentiality of this event.
• plasma vitellogenin concentrations, reduction: [Strong] Shown to recover in a predictable fashion consistent with the order of events in the AOP in stop/recovery studies.
• vitellogenin accumulation into oocytes and oocyte growth/development, reduction: [Weak] Some contradictory evidence regarding the essentiality of this event. No stop/reversibility studies have explicitly considered this key event.
• cumulative fecundity and spawning, reductions: [Moderate] By definition, some degree of spawning is required to maintain population.

Weight of evidence:
Biological plausibility: Biological plausibility refers to the structural or functional relationship between the key events based on our fundamental understanding of "normal biology". In general, the biological plausibility and coherence linking aromatase inhibition through decreases in circulating concentrations of E2 is very solid. The biochemistry of steroidogenesis and the predominant role of the gonad in synthesis of the sex steroids is well established. Similarly, the role of E2 as the major regulator of hepatic vitellogenin production is widely documented in the literature. The direct link between reduced VTG concentrations in the plasma and reduced uptake into oocytes is highly plausible, as the plasma is the primary source of the VTG. However, the direct connection between reduced VTG uptake and impaired spawning/reduced cumulative fecundity is more tentative. It is not clear, for instance whether impaired VTG uptake limits oocyte growth and failure to reach a critical size in turn impairs physical or inter-cellular signaling processes that promote release of the oocyte from the surrounding follicles. In at least one experiment, oocytes with similar size to vitellogenic oocytes, but lacking histological staining characteristic of vitellogenic oocytes was observed (R. Johnson, personal communication). Regulation of oocyte maturation and spawning involves many factors other than vitellogenin accumulation (Clelland and Peng, 2009). At present, the link between reductions in circulating VTG concentrations and reduced cumulative fecundity are best supported by the correlation between those endpoints across multiple experiments, including those that impact VTG via other molecular initiating events (Miller et al. 2007).
Concordance of dose-response relationships: Dose response concordance considers the degree to which upstream events are shown to occur at test concentrations equal to or lower than those that cause significant effects on downstream key events, the underlying assumption being that all KEs can be measured with equal precision. There are a limited number of studies in which multiple key events were considered in the same study. These were considered the most useful for evaluating the concordance of dose-response relationships. In general, effects on downstream key events occurred at concentrations equal to or greater than those at which upstream events occurred (Concordance table: [1]). However, there are exceptions. There are cases where no significant effects on estradiol synthesis by ovarian granulosa cells (ovary explants) were observed, but significant effects on plasma E2 or VTG concentrations were observed. Likewise, there are cases where impacts on plasma VTG were observed at concentrations lower than those reported to reduce plasma E2 concentrations. Based on knowledge of the studies in question, the apparent lack of concordance in some cases is driven by two primary factors. First, differences in the sensitivity and dynamic range of the measurements being made. Second, the effects of compensatory responses along the HPG axis. For instance, although ex vivo E2 production is rapidly affected by exposure to fadrozole, it is also a response that is more rapidly corrected through upregulation of aromatase transcripts (see Villeneuve et al. 2009), meaning that it recovers more quickly than plasma concentrations of E2 or plasma VTG concentrations. Thus, at certain time points, one can get an apparent effect on plasma E2 or T without a measurable impact on E2 production by the gonad tissue, because the upstream insult occurred earlier in time and was subsequently offset by a compensatory response, but the compensation has yet to propagate through the pathway. Sensitivity and dynamic range of the measurement methods is also an issue. Vitellogenin concentrations have a highly dynamic range and can change by orders of magnitude. Other endpoints like plasma steroids are regulated in a narrower range, making differences more difficult to distinguish statistically. Therefore, in our assessment, the deviations from concordance do not call the KERs into question.
The concentration-dependence of the key event responses with regard to the concentration of aromatase inhibitor has been established in vitro and/or in vivo for nearly all key events in the AOP.
- Concentration-dependent aromatase inhibition: (Villeneuve et al. 2006; Ankley et al. 2005; M et al. 2004; AM et al. 2000; Shilling et al. 1999)
- Concentration-dependent decreases in E2 production in vitro, ex vivo: (Ankley et al. 2002; Villeneuve et al. 2007; Villeneuve et al. 2009; Ankley et al. 2005; a Marca Pereira et al. 2011; Lee et al. 2006).
- Concentration-dependent decreases in circulating E2 concentrations: (Ankley et al. 2002; Villeneuve et al. 2009; Ankley et al. 2005; Ankley et al. 2009a; GT et al. 2001)
- Concentration-dependent decreases in vitellogenin mRNA expression: (Sun et al. 2010; Sun et al. 2011; Zhang et al. 2008)
- Concentration-dependent decreases in circulating vitellogenin concentrations: (Ankley et al. 2002; Villeneuve et al. 2009; Ankley et al. 2005; Ankley et al. 2009a; Sun et al. 2007; GT et al. 2001; Ralston-Hooper et al. 2013)
- Concentration-dependent reductions in VTG uptake into oocytes or impaired oocyte development: Concentration-dependence of these effects has not been well demonstrated. The effects, when seen, have typically been documented at the greatest exposure concentration tested, but concentration-dependence of the severity or frequency of the impact was not documented (e.g., (Ankley et al. 2002; Ankley et al. 2005; Sun et al. 2007)
- Concentration-dependent reductions in cumulative fecundity: (Ankley et al. 2002; Ankley et al. 2005; Sun et al. 2007; Zhang et al. 2008)
- Declining population trajectory: Modeled population trajectories show a concentration-dependent reduction in projected population size, however, those results are driven by the concentration-dependence of cumulative fecundity. Population-level effects have not been measured directly.
Temporal concordance: Temporal concordance refers to the degree to which the data support the hypothesized sequence of the key events; i.e., the effect on KE1 is observed before the effect on KE2, which is observed before the effect on KE3 and so on. Temporal concordance of the AOP from aromatase inhibition to decreased E2 production, decreased circulating E2, and decreased plasma VTG concentrations has been established (e.g., (Villeneuve et al. 2009; Ankley et al. 2009a; Skolness et al. 2011). Temporal concordance has not been established beyond that key event, in large part due to disconnect in the time-scales over which the events can be measured. For example, most small fish used in reproductive toxicity testing will can spawn anywhere from once daily to several days per week. Given the variability in daily spawning rates, it is neither practical nor effective to evaluate cumulative fecundity at a time scale shorter than roughly a week. Since the impacts at lower levels of biological organization can be detected within hours of exposure, lack of impact on cumulative fecundity before the other key events are impacted cannot be effectively measured. Overall, among those key events whose temporal concordance can reasonably be evaluated, the temporal profile observed is consistent with the AOP.
Consistency: We are aware of no cases where the pattern of key events described was observed without also observing a significant impact on cumulative fecundity. The final adverse outcome is not specific to this AOP. Many of the key events included in this AOP overlap with AOPs linking other molecular initiating events to reproductive dysfunction in small fish.
Uncertainties, inconsistencies, and data gaps: The current major uncertainty in this AOP is whether there is a direct biological linkage between impaired VTG uptake into oocytes and impaired spawning/reduced cumulative fecundity. Plausible biological connections have been hypothesized, but have not yet been tested experimentally.

Known modulating factors:
Modulating Factor (MF) | Influence or Outcome | KER(s) involved
| |

Quantitative considerations:
Assessment of quantitative understanding of the AOP:
At present, quantitative understanding of the AOP is approaching the point where an in vitro measurement of aromatase inhibition could be used as an input parameter into a series of coupled computational models that could generate quantitative predictions across multiple key events (e.g., circulating E2 concentrations, circulating VTG concentrations, predicted impacts on cumulative fecundity, and effects on population trajectories). A sequence of supporting models has been coupled together and predictions have been made for novel aromatase inhibitors (identified through high throughput in vitro screening; Conolly et al. 2017).
Q-AOP model-based predictions for short-term key events, were tested experimentally for five chemicals identified as aromatase inhibitors (Villeneuve et al. 2021).
Q-AOP-based predictions extending over the entire AOP were evaluated empirically for imazalil in 60 h, 10 d, and 21 day studies (Villeneuve et al. 2023).
In general, model predictions were within 1-2 orders of magnitude, but differences and toxicokinetics and additional bioactivities (interactions in a broader AOP network) may lead to error/uncertainty in the model predictions.

Potential applications:
- The present AOP can provide potential support for the use of alternatives to the fish short term reproduction assay as a screen for aromatase inhibitors.
- The present AOP can serve as a foundation for tiered testing strategies and IATA related to risk assessments on chemicals identified as aromatase inhibitors.
- The present AOP can be used to guide endpoint selection for effects-based monitoring studies at sites where aromatase inhibition has been identified as a relevant biological activity of interest (e.g., through bioeffects prediction or bioeffects surveillance approaches; see Schroeder et al. 2016).
Schroeder, A. L., Ankley, G. T., Houck, K. A. and Villeneuve, D. L. (2016), Environmental surveillance and monitoring—The next frontiers for high-throughput toxicology. Environ Toxicol Chem, 35: 513–525. doi:10.1002/etc.3309
- A series of computational models aligned with this AOP (i.e., a quantitative AOP construct) can be applied to estimate in vivo bench-mark doses based on in vitro screening results. Case studies evaluating this application are under way.

References:
1. OECD. 2012. Test No. 229: Fish Short Term Reproduction Assay. Paris, France:Organization for Economic Cooperation and Development.
2. Petkov PI, Temelkov S, Villeneuve DL, Ankley GT, Mekenyan OG. 2009. Mechanism-based categorization of aromatase inhibitors: a potential discovery and screening tool. SAR QSAR Environ Res 20(7-8): 657-678.
3. Lephart ED, Simpson ER. 1991. Assay of aromatase activity. Methods Enzymol 206: 477-483.
4. Letcher RJ, van Holsteijn I, Drenth H-J, Norstrom RJ, Bergman A, Safe S, et al. 1999. Cytotoxicity and aromatase (CYP19) activity modulation by organochlorines in human placental JEG-3 and JAR choriocarcinoma cells. Toxicology and applied pharmacology 160: 10-20.
5. Sanderson J, Seinen W, Giesy J, van den Berg M. 2000. 2-chloro-triazine herbicides induce aromatase (CYP19) activity in H295R human adrenocortical carcinoma cells: a novel mechanism for estrogenicity. Toxicological Sciences 54: 121-127.
6. Villeneuve DL, Knoebl I, Kahl MD, Jensen KM, Hammermeister DE, Greene KJ, et al. 2006. Relationship between brain and ovary aromatase activity and isoform-specific aromatase mRNA expression in the fathead minnow (Pimephales promelas). Aquat Toxicol 76(3-4): 353-368.
7. Ankley GT, Kahl MD, Jensen KM, Hornung MW, Korte JJ, Makynen EA, et al. 2002. Evaluation of the aromatase inhibitor fadrozole in a short-term reproduction assay with the fathead minnow (Pimephales promelas). Toxicological Sciences 67: 121-130.
8. Castro LF, Santos MM, Reis-Henriques MA. 2005. The genomic environment around the Aromatase gene: evolutionary insights. BMC evolutionary biology 5: 43.
9. Norris DO. 2007. Vertebrate Endocrinology. Fourth ed. New York: Academic Press.
10. Yaron Z. 1995. Endocrine control of gametogenesis and spawning induction in the carp. Aquaculture 129: 49-73.
11. Havelock JC, Rainey WE, Carr BR. 2004. Ovarian granulosa cell lines. Molecular and cellular endocrinology 228(1-2): 67-78.
12. Villeneuve DL, Ankley GT, Makynen EA, Blake LS, Greene KJ, Higley EB, et al. 2007. Comparison of fathead minnow ovary explant and H295R cell-based steroidogenesis assays for identifying endocrine-active chemicals. Ecotoxicol Environ Saf 68(1): 20-32.
13. McMaster ME MK, Jardine JJ, Robinson RD, Van Der Kraak GJ. 1995. Protocol for measuring in vitro steroid production by fish gonadal tissue. Canadian Technical Report of Fisheries and Aquatic Sciences 1961 1961: 1-78.
14. Ankley GT, Jensen KM, Kahl MD, Makynen EA, Blake LS, Greene KJ, et al. 2007. Ketoconazole in the fathead minnow (Pimephales promelas): reproductive toxicity and biological compensation. Environ Toxicol Chem 26(6): 1214-1223.
15. Villeneuve DL, Mueller ND, Martinovic D, Makynen EA, Kahl MD, Jensen KM, et al. 2009. Direct effects, compensation, and recovery in female fathead minnows exposed to a model aromatase inhibitor. Environ Health Perspect 117(4): 624-631.
16. Baker ME. 2011. Origin and diversification of steroids: co-evolution of enzymes and nuclear receptors. Molecular and cellular endocrinology 334(1-2): 14-20.
17. Jensen K, Korte J, Kahl M, Pasha M, Ankley G. 2001. Aspects of basic reproductive biology and endocrinology in the fathead minnow (Pimephales promelas). Comparative Biochemistry and Physiology Part C 128: 127-141.
18. Biales AD, Bencic DC, Lazorchak JL, Lattier DL. 2007. A quantitative real-time polymerase chain reaction method for the analysis of vitellogenin transcripts in model and nonmodel fish species. Environ Toxicol Chem 26(12): 2679-2686.
19. Schmieder P, Tapper M, Linnum A, Denny J, Kolanczyk R, Johnson R. 2000. Optimization of a precision-cut trout liver tissue slice assay as a screen for vitellogenin induction: comparison of slice incubation techniques. Aquat Toxicol 49(4): 251-268.
20. Navas JM, Segner H. 2006. Vitellogenin synthesis in primary cultures of fish liver cells as endpoint for in vitro screening of the (anti)estrogenic activity of chemical substances. Aquat Toxicol 80(1): 1-22.
21. Korte JJ, Kahl MD, Jensen KM, Mumtaz SP, Parks LG, LeBlanc GA, et al. 2000. Fathead minnow vitellogenin: complementary DNA sequence and messenger RNA and protein expression after 17B-estradiol treatment. Environmental Toxicology and Chemistry 19(4): 972-981.
22. Tyler C, van der Eerden B, Jobling S, Panter G, Sumpter J. 1996. Measurement of vitellogenin, a biomarker for exposure to oestrogenic chemicals, in a wide variety of cyprinid fish. Journal of Comparative Physiology and Biology 166: 418-426.
23. Tyler C, Sumpter J. 1996. Oocyte growth and development in teleosts. Reviews in Fish Biology and Fisheries 6: 287-318.
24. Leino R, Jensen K, Ankley G. 2005. Gonadal histology and characteristic histopathology associated with endocrine disruption in the adult fathead minnow. Environmental Toxicology and Pharmacology 19: 85-98.
25. Wolf JC, Dietrich DR, Friederich U, Caunter J, Brown AR. 2004. Qualitative and quantitative histomorphologic assessment of fathead minnow Pimephales promelas gonads as an endpoint for evaluating endocrine-active compounds: a pilot methodology study. Toxicol Pathol 32(5): 600-612.
26. Miller DH, Ankley GT. 2004. Modeling impacts on populations: fathead minnow (Pimephales promelas) exposure to the endocrine disruptor 17b-trenbolone as a case study. Ecotoxicology and Environmental Safety 59: 1-9.
27. Ankley GT, Jensen KM, Durhan EJ, Makynen EA, Butterworth BC, Kahl MD, et al. 2005. Effects of two fungicides with multiple modes of action on reproductive endocrine function in the fathead minnow (Pimephales promelas). Toxicol Sci 86(2): 300-308.
28. Ankley GT, Bencic D, Cavallin JE, Jensen KM, Kahl MD, Makynen EA, et al. 2009a. Dynamic nature of alterations in the endocrine system of fathead minnows exposed to the fungicide prochloraz. Toxicol Sci 112(2): 344-353.
29. Skolness SY, Durhan EJ, Garcia-Reyero N, Jensen KM, Kahl MD, Makynen EA, et al. 2011. Effects of a short-term exposure to the fungicide prochloraz on endocrine function and gene expression in female fathead minnows (Pimephales promelas). Aquat Toxicol 103(3-4): 170-178.
30. Breen M, Villeneuve DL, Ankley GT, Bencic DC, Breen MS, Watanabe KH, et al. 2013. Developing Predictive Approaches to Characterize Adaptive Responses of the Reproductive Endocrine Axis to Aromatase Inhibition: II. Computational Modeling. Toxicological sciences : an official journal of the Society of Toxicology.
31. Breen MS, Villeneuve DL, Breen M, Ankley GT, Conolly RB. 2007. Mechanistic computational model of ovarian steroidogenesis to predict biochemical responses to endocrine active compounds. Annals of biomedical engineering 35(6): 970-981.
32. Shoemaker JE, Gayen K, Garcia-Reyero N, Perkins EJ, Villeneuve DL, Liu L, et al. 2010. Fathead minnow steroidogenesis: in silico analyses reveals tradeoffs between nominal target efficacy and robustness to cross-talk. BMC systems biology 4: 89.
33. Quignot N, Bois FY. 2013. A computational model to predict rat ovarian steroid secretion from in vitro experiments with endocrine disruptors. PloS one 8(1): e53891.
34. Ankley GT, Bencic DC, Cavallin JE, Jensen KM, Kahl MD, Makynen EA, et al. 2009b. Dynamic nature of alterations in the endocrine system of fathead minnows exposed to the fungicide prochloraz. Toxicological sciences : an official journal of the Society of Toxicology 112(2): 344-353.
35. Villeneuve DL, Breen M, Bencic DC, Cavallin JE, Jensen KM, Makynen EA, et al. 2013. Developing Predictive Approaches to Characterize Adaptive Responses of the Reproductive Endocrine Axis to Aromatase Inhibition: I. Data Generation in a Small Fish Model. Toxicological sciences : an official journal of the Society of Toxicology.
36. Ankley GT, Cavallin JE, Durhan EJ, Jensen KM, Kahl MD, Makynen EA, et al. 2012. A time-course analysis of effects of the steroidogenesis inhibitor ketoconazole on components of the hypothalamic-pituitary-gonadal axis of fathead minnows. Aquatic toxicology 114-115: 88-95.
37. Li Z, Kroll KJ, Jensen KM, Villeneuve DL, Ankley GT, Brian JV, et al. 2011a. A computational model of the hypothalamic: pituitary: gonadal axis in female fathead minnows (Pimephales promelas) exposed to 17alpha-ethynylestradiol and 17beta-trenbolone. BMC systems biology 5: 63.
38. A A, A G. 2003. Eggshell and egg yolk proteins in fish: hepatic proteins for the next generation: oogenetic, population, and evolutionary implications of endocrine disruption. Comparative Hepatology 2(4): 1-21.
39. Sun L, Wen L, Shao X, Qian H, Jin Y, Liu W, et al. 2010. Screening of chemicals with anti-estrogenic activity using in vitro and in vivo vitellogenin induction responses in zebrafish (Danio rerio). Chemosphere 78(7): 793-799.
40. Iguchi T, Irie F, Urushitani H, Tooi O, Kawashima Y, Roberts M, et al. 2006. Availability of in vitro vitellogenin assay for screening of estrogenic and anti-estrogenic activities of environmental chemicals. Environ Sci 13(3): 161-183.
41. Murphy CA, Rose KA, Thomas P. 2005. Modeling vitellogenesis in female fish exposed to environmental stressors: predicting the effects of endocrine disturbance due to exposure to a PCB mixture and cadmium. Reproductive toxicology 19(3): 395-409.
42. Murphy CA, Rose KA, Rahman MS, Thomas P. 2009. Testing and applying a fish vitellogenesis model to evaluate laboratory and field biomarkers of endocrine disruption in Atlantic croaker (Micropogonias undulatus) exposed to hypoxia. Environmental toxicology and chemistry / SETAC 28(6): 1288-1303.
43. Ankley GT, Miller DH, Jensen KM, Villeneuve DL, Martinovic D. 2008. Relationship of plasma sex steroid concentrations in female fathead minnows to reproductive success and population status. Aquatic toxicology 88(1): 69-74.
44. Schmid T, Gonzalez-Valero J, Rufli H, Dietrich DR. 2002. Determination of vitellogenin kinetics in male fathead minnows (Pimephales promelas). Toxicol Lett 131(1-2): 65-74.
45. Schultz IR, Orner G, Merdink JL, Skillman A. 2001. Dose-response relationships and pharmacokinetics of vitellogenin in rainbow trout after intravascular administration of 17alpha-ethynylestradiol. Aquatic toxicology 51(3): 305-318.
46. Bowman CJ, Kroll KJ, Hemmer MJ, Folmar LC, Denslow ND. 2000. Estrogen-induced vitellogenin mRNA and protein in sheepshead minnow (Cyprinodon variegatus). General and comparative endocrinology 120(3): 300-313.
47. Genovese G, Regueira M, Piazza Y, Towle DW, Maggese MC, Lo Nostro F. 2012. Time-course recovery of estrogen-responsive genes of a cichlid fish exposed to waterborne octylphenol. Aquatic toxicology 114-115: 1-13.
48. Ankley GT, Jensen KM, Makynen EA, Kahl MD, Korte JJ, Hornung MW, et al. 2003. Effects of the androgenic growth promoter 17-b-trenbolone on fecundity and reproductive endocrinology of the fathead minnow. Environmental Toxicology and Chemistry 22(6): 1350-1360.
49. Sun L, Zha J, Spear PA, Wang Z. 2007. Toxicity of the aromatase inhibitor letrozole to Japanese medaka (Oryzias latipes) eggs, larvae and breeding adults. Comp Biochem Physiol C Toxicol Pharmacol 145(4): 533-541.
50. Li Z, Villeneuve DL, Jensen KM, Ankley GT, Watanabe KH. 2011b. A computational model for asynchronous oocyte growth dynamics in a batch-spawning fish. Can J Fish Aquat Sci 68: 1528-1538.
51. Miller DH, Jensen KM, Villeneuve DL, Kahl MD, Makynen EA, Durhan EJ, et al. 2007. Linkage of biochemical responses to population-level effects: a case study with vitellogenin in the fathead minnow (Pimephales promelas). Environ Toxicol Chem 26(3): 521-527.
52. Miller DH, Tietge JE, McMaster ME, Munkittrick KR, Xia X, Ankley GT. 2013. Assessment of Status of White Sucker (Catostomus Commersoni) Populations Exposed to Bleached Kraft Pulp Mill Effluent. Environmental toxicology and chemistry / SETAC.
53. M H, M vdB, JT S. 2004. A comparison of human H295R and rat R2C cell lines as in vitro screening tools for effects on aromatase. Toxicol Lett 146: 183-194.
54. AM V, C H, V B, JC L. 2000. Screening of selected pesticides for inhibition of CYP19 aromatase activity in vitro. Toxicology In Vitro 14: 227-234.
55. Shilling AD, Carlson DB, Williams DE. 1999. Rainbow trout, Oncorhynchus mykiss, as a model for aromatase inhibition. J Steroid Biochem Mol Biol 70(1-3): 89-95.
56. a Marca Pereira ML, Wheeler JR, Thorpe KL, Burkhardt-Holm P. 2011. Development of an ex vivo brown trout (Salmo trutta fario) gonad culture for assessing chemical effects on steroidogenesis. Aquat Toxicol 101(3-4): 500-511.
57. Lee PS, Pankhurst NW, King HR. 2006. Effects of aromatase inhibitors on in vitro steroidogenesis by Atlantic salmon (Salmo salar) gonadal and brain tissue. Comp Biochem Physiol A Mol Integr Physiol 145(2): 195-203.
58. GT A, KM J, MD K, JJ K, EA M. 2001. Description and evaluation of a short-term reproduction test with the fathead minnow (Pimephales promelas). Environmental Toxicology and Chemistry 20(6): 1276-1290.
59. Sun L, Shao X, Chi J, Hu X, Jin Y, Fu Z. 2011. Transcriptional responses in the brain, liver and gonad of Japanese ricefish (Oryzias latipes) exposed to two anti-estrogens. Comp Biochem Physiol C Toxicol Pharmacol 153(4): 392-401.
60. Zhang X, Hecker M, Tompsett AR, Park JW, Jones PD, Newsted J, et al. 2008. Responses of the medaka HPG axis PCR array and reproduction to prochloraz and ketoconazole. Environ Sci Technol 42(17): 6762-6769.
61. Ralston-Hooper KJ, Turner ME, Soderblom EJ, Villeneuve D, Ankley GT, Moseley MA, et al. 2013. Application of a Label-free, Gel-free Quantitative Proteomics Method for Ecotoxicological Studies of Small Fish Species. Environ Sci Technol 47(2): 1091-1100.
62. Clelland E, Peng C. Endocrine/paracrine control of zebrafish ovarian development. Mol Cell Endocrinol. 2009. 312(1-2):42-52. doi: 10.1016/j.mce.2009.04.009.
63. Villeneuve DL, Blackwell BR, Blanksma CA, Cavallin JE, Cheng WY, Conolly RB, Conrow K, Feifarek DJ, Heinis LJ, Jensen KM, Kahl MD, Milsk RY, Poole ST, Randolph EC, Saari TW, Watanabe KH, Ankley GT. Case Study in 21st-Century Ecotoxicology: Using In Vitro Aromatase Inhibition Data to Predict Reproductive Outcomes in Fish In Vivo. Environ Toxicol Chem. 2023 Jan;42(1):100-116. doi: 10.1002/etc.5504.
64. Villeneuve DL, Blackwell BR, Cavallin JE, Cheng WY, Feifarek DJ, Jensen KM, Kahl MW, Milsk RY, Poole ST, Randolph EC, Saari TW, Ankley GT. Case Study in 21st Century Ecotoxicology: Using In Vitro Aromatase Inhibition Data to Predict Short-Term In Vivo Responses in Adult Female Fish. Environ Toxicol Chem. 2021 Apr;40(4):1155-1170. doi: 10.1002/etc.4968.
65. Conolly RB, Ankley GT, Cheng W, Mayo ML, Miller DH, Perkins EJ, Villeneuve DL, Watanabe KH. Quantitative Adverse Outcome Pathways and Their Application to Predictive Toxicology. Environ Sci Technol. 2017 Apr 18;51(8):4661-4672. doi: 10.1021/acs.est.6b06230